Organism: Homo sapiens

Steps:

(1) CCNB1:p-T160-CDK1 phosphorylates NUMA1
After the initiation of DNA condensation in prophase of mitosis, NuMA (NUMA1) is phosphorylated on threonine residue 2055 by the complex of Cdc2 (CDK1) kinase and Cyclin B1 (CCNB1). After the nuclear envelope breakdown, phosphorylated NuMA rapidly moves to the centrosomal region (Compton and Luo 1995, Hsu and Yeh 1996, Kotak et al. 2013). Another phosphorylation event occurs when NuMA associates with the mitotic spindle (Gaglio et al. 1995; Hsu and Yeh 1996). While CCNB1:p-T160-CDK1-dependent phosphorylation appears to plays an essential role in the targeting of NuMA to the spindle apparatus (Compton and Luo 1995, Hsu and Yeh 1996, Kotak et al. 2013), there may be additional protein kinases that promote the release of NuMA from the nuclear compartment at nuclear envelope breakdown (Saredi et al. 1997).
Inputs: NUMA1 homodimer + 2 ATP
Outputs: 2 ADP + p-T2055-NUMA1 homodimer
Takes place in: nucleoplasm
Catalysed by: CCNB1:p-T161-CDK1, cyclin-dependent protein serine/threonine kinase activity (EC 2.7.11.22)
Where:
  NUMA1 homodimer = complex of 2 NUMA1
  p-T2055-NUMA1 homodimer = complex of 2 p-T2055-NUMA1
  p-T2055-NUMA1: with O-phospho-L-threonine at 2055
  CCNB1:p-T161-CDK1 = complex of CCNB1, p-T161-CDK1
  p-T161-CDK1: with O-phospho-L-threonine at 161
Evidence (PubMed): 7769006, 7593190, 8838651, 9202389, 23921553
Follows, from another pathway: Dephosphorylation of nuclear Cyclin B1:phospho-Cdc2 (Thr 14, Tyr15) complexes by Cdc25 phosphatases
Leads on, in another pathway, to: Translocation of NuMA to the centrosomes

Genes (sub-pathways included) (111): AAAS, ARPP19, BANF1, BLZF1, CCNB1, CCNB2, CDK1, CNEP1R1, CTDNEP1, EMD, ENSA, GOLGA2, GORASP1, GORASP2, H2AB1, H2AC14, H2AC18, H2AC20, H2AC4, H2AC6, H2AC7, H2AJ, H2AX, H2AZ2, H2BC1, H2BC11, H2BC12, H2BC12L, H2BC13, H2BC14, H2BC15, H2BC17, H2BC21, H2BC26, H2BC3, H2BC4, H2BC5, H2BC9, H3-3A, H3-4, H3C1, H3C15, H4C1, KMT5A, LEMD2, LEMD3, LMNA, LMNB1, LPIN1, LPIN2, LPIN3, MAPK1, MAPK3, MASTL, MCPH1, NCAPD3, NCAPG2, NCAPH2, NDC1, NEK6, NEK7, NEK9, NUMA1, NUP107, NUP133, NUP153, NUP155, NUP160, NUP188, NUP205, NUP210, NUP214, NUP35, NUP37, NUP42, NUP43, NUP50, NUP54, NUP58, NUP62, NUP85, NUP88, NUP93, NUP98, PHF8, PLK1, POM121, POM121C, PPP2CA, PPP2CB, PPP2R1A, PPP2R1B, PPP2R2D, PRKCA, PRKCB, RAB1A, RAB1B, RAB2A, RAE1, RANBP2, RB1, SEC13, SEH1L, SET, SMC2, SMC4, TMPO, TPR, USO1, VRK1, VRK2

Name of the pathway: Mitotic Prophase
Reactome R-HSA-68875

Part of: M Phase
Contains the pathways:
- Condensation of Prophase Chromosomes
- Golgi Cisternae Pericentriolar Stack Reorganization
- MASTL Facilitates Mitotic Progression
- Nuclear Envelope Breakdown

During prophase, the chromatin in the nucleus condenses, and the nucleolus disappears. Centrioles begin moving to the opposite poles or sides of the cell. Some of the fibers that extend from the centromeres cross the cell to form the mitotic spindle.